A biochemical reaction

Equation:
Benzoyl-CoA + NADPH + H+ + Oxygen <=> 2,3-Epoxy-2,3-dihydrobenzoyl-CoA + NADP+ + H2O

Compounds:
H2O (C00001, H2O)
NADPH (C00005, C21H30N7O17P3)
NADP+ (C00006, C21H29N7O17P3)
Oxygen (C00007, O2)
H+ (C00080, H)
Benzoyl-CoA (C00512, C28H40N7O17P3S)
2,3-Epoxy-2,3-dihydrobenzoyl-CoA (C19684, C28H40N7O18P3S)

Substrate-product pairs:
Benzoyl-CoA / 2,3-Epoxy-2,3-dihydrobenzoyl-CoA (RC01739)

Pathways:
Benzoate degradation (map00362)
Microbial metabolism in diverse environments (map01120)

The reaction described above: benzoyl-CoA,NADPH:oxygen oxidoreductase (2,3-epoxydizing)
KEGG reaction R09555

Enzymes:
1.14.12.22 carbazole 1,9a-dioxygenase (EC 1.14.13.208)

Orthologs:
benzoyl-CoA 2,3-epoxidase subunit A (boxA, K15511)
benzoyl-CoA 2,3-epoxidase subunit B (boxB, K15512)

Cross-references:
RHEA: 48315
